Ortholog: viologen exporter family transport system permease protein
KEGG ortholog K25155
Symbol: evrB

Functional classification
- KEGG Orthology (KO) > Brite Hierarchies > Protein families: signaling and cellular processes > Transporters
- Transporters > ABC transporters, prokaryotic type > ABC-2 type and other transporters > Viologen exporter family transporter

Genes in model organisms
- Synechocystis sp. PCC 6803: slr1174

Cross-references
- COG: COG4587
- TC: 3.A.1.141

References
- Prosecka J et al. A novel ATP-binding cassette transporter is responsible for resistance to viologen herbicides in the cyanobacterium Synechocystis sp. PCC 6803. FEBS J 276:4001-11 (2009) doi:10.1111/j.1742-4658.2009.07109.x
